RHEA:47032: tRNA-uridine 2-sulfurtransferase (part 3 of 3)

- Proteus mirabilis (strain HI4320): mnmA, tRNA-specific 2-thiouridylase MnmA (B4EVG2; by sequence model)
- Protochlamydia amoebophila (strain UWE25): mnmA, tRNA-specific 2-thiouridylase MnmA (Q6MA75; by sequence model)
- Pseudoalteromonas atlantica (strain T6c / ATCC BAA-1087): mnmA, tRNA-specific 2-thiouridylase MnmA (Q15T93; by sequence model)
- Pseudoalteromonas translucida (strain TAC 125): mnmA, tRNA-specific 2-thiouridylase MnmA (Q3IH16; by sequence model)
- Pseudomonas aeruginosa (strain ATCC 15692 / DSM 22644 / CIP 104116 / JCM 14847 / LMG 12228 / 1C / PRS 101 / PAO1): mnmA, tRNA-specific 2-thiouridylase MnmA (Q9I0L2; by sequence model)
- Pseudomonas aeruginosa (strain LESB58): mnmA, tRNA-specific 2-thiouridylase MnmA (B7UV15; by sequence model)
- Pseudomonas aeruginosa (strain UCBPP-PA14): mnmA, tRNA-specific 2-thiouridylase MnmA (Q02NB8; by sequence model)
- Pseudomonas entomophila (strain DSM 28517 / CCUG 61470 / CECT 7985 / L48): mnmA, tRNA-specific 2-thiouridylase MnmA (Q1IBE4; by sequence model)
- Pseudomonas fluorescens (strain ATCC BAA-477 / NRRL B-23932 / Pf-5): mnmA, tRNA-specific 2-thiouridylase MnmA (Q4K9U2; by sequence model)
- Pseudomonas fluorescens (strain Pf0-1): mnmA, tRNA-specific 2-thiouridylase MnmA (Q3KA70; by sequence model)
- Pseudomonas fluorescens (strain SBW25): mnmA, tRNA-specific 2-thiouridylase MnmA (C3JY68; by sequence model)
- Pseudomonas paraeruginosa (strain DSM 24068 / PA7) (Pseudomonas aeruginosa (strain PA7)): mnmA, tRNA-specific 2-thiouridylase MnmA (A6V4G0; by sequence model)
- Pseudomonas putida (strain ATCC 47054 / DSM 6125 / CFBP 8728 / NCIMB 11950 / KT2440): mnmA, tRNA-specific 2-thiouridylase MnmA (Q88FR9; by sequence model)
- Pseudomonas putida (strain ATCC 700007 / DSM 6899 / JCM 31910 / BCRC 17059 / LMG 24140 / F1): mnmA, tRNA-specific 2-thiouridylase MnmA (A5W1G2; by sequence model)
- Pseudomonas putida (strain GB-1): mnmA, tRNA-specific 2-thiouridylase MnmA (B0KMQ6; by sequence model)
- Pseudomonas putida (strain W619): mnmA, tRNA-specific 2-thiouridylase MnmA (B1JBJ1; by sequence model)
- Pseudomonas savastanoi pv. phaseolicola (strain 1448A / Race 6) (Pseudomonas syringae pv. phaseolicola (strain 1448A / Race 6)): mnmA, tRNA-specific 2-thiouridylase MnmA (Q48H61; by sequence model)
- Pseudomonas syringae pv. syringae (strain B728a): mnmA, tRNA-specific 2-thiouridylase MnmA (Q4ZRK0; by sequence model)
- Pseudomonas syringae pv. tomato (strain ATCC BAA-871 / DC3000): mnmA, tRNA-specific 2-thiouridylase MnmA (Q87ZR6; by sequence model)
- Pseudothermotoga lettingae (strain ATCC BAA-301 / DSM 14385 / NBRC 107922 / TMO) (Thermotoga lettingae): mnmA, tRNA-specific 2-thiouridylase MnmA (A8F5H8; by sequence model)
- Psychrobacter arcticus (strain DSM 17307 / VKM B-2377 / 273-4): mnmA, tRNA-specific 2-thiouridylase MnmA (Q4FSB4; by sequence model)
- Psychrobacter cryohalolentis (strain ATCC BAA-1226 / DSM 17306 / VKM B-2378 / K5): mnmA, tRNA-specific 2-thiouridylase MnmA (Q1QBM4; by sequence model)
- Psychrobacter sp. (strain PRwf-1): mnmA, tRNA-specific 2-thiouridylase MnmA (A5WE20; by sequence model)
- Psychromonas ingrahamii (strain DSM 17664 / CCUG 51855 / 37): mnmA, tRNA-specific 2-thiouridylase MnmA (A1STI9; by sequence model)
- Ralstonia nicotianae (strain ATCC BAA-1114 / GMI1000) (Ralstonia solanacearum): mnmA, tRNA-specific 2-thiouridylase MnmA (Q8XVV4; by sequence model)
- Ralstonia pickettii (strain 12J): mnmA, tRNA-specific 2-thiouridylase MnmA (B2UC85; by sequence model)
- Renibacterium salmoninarum (strain ATCC 33209 / DSM 20767 / JCM 11484 / NBRC 15589 / NCIMB 2235): mnmA, tRNA-specific 2-thiouridylase MnmA (A9WMS3; by sequence model)
- Rhizobium etli (strain ATCC 51251 / DSM 11541 / JCM 21823 / NBRC 15573 / CFN 42): mnmA, tRNA-specific 2-thiouridylase MnmA (Q2K4M8; by sequence model)
- Rhizobium etli (strain CIAT 652): mnmA, tRNA-specific 2-thiouridylase MnmA (B3PYW4; by sequence model)
- Rhizobium johnstonii (strain DSM 114642 / LMG 32736 / 3841) (Rhizobium leguminosarum bv. viciae): mnmA, tRNA-specific 2-thiouridylase MnmA (Q1MC84; by sequence model)
- Rhizobium leguminosarum bv. trifolii (strain WSM2304): mnmA, tRNA-specific 2-thiouridylase MnmA (B5ZNK8; by sequence model)
- Rhizobium meliloti (strain 1021) (Ensifer meliloti) (Sinorhizobium meliloti): mnmA, tRNA-specific 2-thiouridylase MnmA (Q92MB5; by sequence model)
- Rhizobium rhizogenes (strain K84 / ATCC BAA-868) (Agrobacterium radiobacter): mnmA, tRNA-specific 2-thiouridylase MnmA (B9J9F7; by sequence model)
- Rhizorhabdus wittichii (strain DSM 6014 / CCUG 31198 / JCM 15750 / NBRC 105917 / EY 4224 / RW1) (Sphingomonas wittichii): mnmA, tRNA-specific 2-thiouridylase MnmA (A5VFM2; by sequence model)
- Rhodococcus erythropolis (strain PR4 / NBRC 100887): mnmA, tRNA-specific 2-thiouridylase MnmA (C0ZXK1; by sequence model)
- Rhodococcus jostii (strain RHA1): mnmA, tRNA-specific 2-thiouridylase MnmA (Q0S2J4; by sequence model)
- Rhodococcus opacus (strain B4): mnmA, tRNA-specific 2-thiouridylase MnmA (C1B1S2; by sequence model)
- Rhodopirellula baltica (strain DSM 10527 / NCIMB 13988 / SH1): mnmA, tRNA-specific 2-thiouridylase MnmA (Q7TTZ4; by sequence model)
- Rhodopseudomonas palustris (strain ATCC BAA-98 / CGA009): mnmA, tRNA-specific 2-thiouridylase MnmA (Q6NA79; by sequence model)
- Rhodopseudomonas palustris (strain BisA53): mnmA, tRNA-specific 2-thiouridylase MnmA (Q07SU0; by sequence model)
- Rhodopseudomonas palustris (strain BisB18): mnmA, tRNA-specific 2-thiouridylase MnmA (Q21AM9; by sequence model)
- Rhodopseudomonas palustris (strain BisB5): mnmA, tRNA-specific 2-thiouridylase MnmA (Q131Q8; by sequence model)
- Rhodopseudomonas palustris (strain HaA2): mnmA, tRNA-specific 2-thiouridylase MnmA (Q2ISK2; by sequence model)
- Rhodospirillum centenum (strain ATCC 51521 / SW): mnmA, tRNA-specific 2-thiouridylase MnmA (B6ISD0; by sequence model)
- Rhodospirillum rubrum (strain ATCC 11170 / ATH 1.1.1 / DSM 467 / LMG 4362 / NCIMB 8255 / S1): mnmA, tRNA-specific 2-thiouridylase MnmA (Q2RSS1; by sequence model)
- Rickettsia africae (strain ESF-5): mnmA, tRNA-specific 2-thiouridylase MnmA (C3PN11; by sequence model)
- Rickettsia akari (strain Hartford): mnmA, tRNA-specific 2-thiouridylase MnmA (A8GMY3; by sequence model)
- Rickettsia bellii (strain OSU 85-389): mnmA, tRNA-specific 2-thiouridylase MnmA (A8GVU7; by sequence model)
- Rickettsia bellii (strain RML369-C): mnmA, tRNA-specific 2-thiouridylase MnmA (Q1RJ52; by sequence model)
- Rickettsia canadensis (strain McKiel): mnmA, tRNA-specific 2-thiouridylase MnmA (A8EZE8; by sequence model)
- Rickettsia conorii (strain ATCC VR-613 / Malish 7): mnmA, tRNA-specific 2-thiouridylase MnmA (Q92IL0; by sequence model)
- Rickettsia felis (strain ATCC VR-1525 / URRWXCal2) (Rickettsia azadi): mnmA, tRNA-specific 2-thiouridylase MnmA (Q4UM73; by sequence model)
- Rickettsia massiliae (strain Mtu5): mnmA, tRNA-specific 2-thiouridylase MnmA (A8F172; by sequence model)
- Rickettsia peacockii (strain Rustic): mnmA, tRNA-specific 2-thiouridylase MnmA (C4K1W0; by sequence model)
- Rickettsia prowazekii (strain Madrid E): mnmA, tRNA-specific 2-thiouridylase MnmA (Q9ZDM1; by sequence model)
- Rickettsia rickettsii (strain Iowa): mnmA, tRNA-specific 2-thiouridylase MnmA (B0BWZ7; by sequence model)
- Rickettsia rickettsii (strain Sheila Smith): mnmA, tRNA-specific 2-thiouridylase MnmA (A8GRJ5; by sequence model)
- Rickettsia typhi (strain ATCC VR-144 / Wilmington): mnmA, tRNA-specific 2-thiouridylase MnmA (Q68X66; by sequence model)
- Rippkaea orientalis (strain PCC 8801 / RF-1) (Cyanothece sp. (strain PCC 8801)): mnmA, tRNA-specific 2-thiouridylase MnmA (B7K1G5; by sequence model)
- Roseiflexus castenholzii (strain DSM 13941 / HLO8): mnmA, tRNA-specific 2-thiouridylase MnmA (A7NK07; by sequence model)
- Roseiflexus sp. (strain RS-1): mnmA, tRNA-specific 2-thiouridylase MnmA (A5UV64; by sequence model)
- Roseobacter denitrificans (strain ATCC 33942 / OCh 114) (Erythrobacter sp. (strain OCh 114)) (Roseobacter denitrificans): mnmA, tRNA-specific 2-thiouridylase MnmA (Q166E3; by sequence model)
- Rubrobacter xylanophilus (strain DSM 9941 / JCM 11954 / NBRC 16129 / PRD-1): nifU/mnmA, Bifunctional protein NifU/MnmA (Q1AWB1)
- Ruegeria pomeroyi (strain ATCC 700808 / DSM 15171 / DSS-3) (Silicibacter pomeroyi): mnmA, tRNA-specific 2-thiouridylase MnmA (Q5LST9; by sequence model)
- Ruegeria sp. (strain TM1040) (Silicibacter sp.): mnmA, tRNA-specific 2-thiouridylase MnmA (Q1GGT2; by sequence model)
- Ruthia magnifica subsp. Calyptogena magnifica: mnmA, tRNA-specific 2-thiouridylase MnmA (A1AX17; by sequence model)
- Saccharophagus degradans (strain 2-40 / ATCC 43961 / DSM 17024): mnmA, tRNA-specific 2-thiouridylase MnmA (Q21K42; by sequence model)
- Saccharopolyspora erythraea (strain ATCC 11635 / DSM 40517 / JCM 4748 / NBRC 13426 / NCIMB 8594 / NRRL 2338): mnmA, tRNA-specific 2-thiouridylase MnmA (A4FMT5; by sequence model)
- Salinibacter ruber (strain DSM 13855 / M31): mnmA, tRNA-specific 2-thiouridylase MnmA (Q2RZN9; by sequence model)
- Salinispora arenicola (strain CNS-205): mnmA, tRNA-specific 2-thiouridylase MnmA (A8M5E1; by sequence model)
- Salinispora tropica (strain ATCC BAA-916 / DSM 44818 / JCM 13857 / NBRC 105044 / CNB-440): mnmA, tRNA-specific 2-thiouridylase MnmA (A4X484; by sequence model)
- Salmonella arizonae (strain ATCC BAA-731 / CDC346-86 / RSK2980): mnmA, tRNA-specific 2-thiouridylase MnmA (A9MG80; by sequence model)
- Salmonella choleraesuis (strain SC-B67): mnmA, tRNA-specific 2-thiouridylase MnmA (Q57QC0; by sequence model)
- Salmonella paratyphi A (strain ATCC 9150 / SARB42): mnmA, tRNA-specific 2-thiouridylase MnmA (Q5PMJ4; by sequence model)
- Salmonella paratyphi B (strain ATCC BAA-1250 / SPB7): mnmA, tRNA-specific 2-thiouridylase MnmA (A9N4K8; by sequence model)
- Salmonella typhi: mnmA, tRNA-specific 2-thiouridylase MnmA (Q8Z7G9; by sequence model)
- Salmonella typhimurium (strain LT2 / SGSC1412 / ATCC 700720): mnmA, tRNA-specific 2-thiouridylase MnmA (Q8ZPZ4; by sequence model)
- Schizosaccharomyces pombe (strain 972 / ATCC 24843) (Fission yeast): SPAC23H4.04, Mitochondrial tRNA-specific 2-thiouridylase 1 (O13947; physiological direction left-to-right; by similarity)
- Serratia proteamaculans (strain 568): mnmA, tRNA-specific 2-thiouridylase MnmA (A8GDD5; by sequence model)
- Shewanella amazonensis (strain ATCC BAA-1098 / SB2B): mnmA, tRNA-specific 2-thiouridylase MnmA (A1S7B1; by sequence model)
- Shewanella baltica (strain OS155 / ATCC BAA-1091): mnmA, tRNA-specific 2-thiouridylase MnmA (A3D5F8; by sequence model)
- Shewanella baltica (strain OS185): mnmA, tRNA-specific 2-thiouridylase MnmA (A6WP69; by sequence model)
- Shewanella baltica (strain OS195): mnmA, tRNA-specific 2-thiouridylase MnmA (A9L4G9; by sequence model)
- Shewanella baltica (strain OS223): mnmA, tRNA-specific 2-thiouridylase MnmA (B8E945; by sequence model)
- Shewanella denitrificans (strain OS217 / ATCC BAA-1090 / DSM 15013): mnmA, tRNA-specific 2-thiouridylase MnmA (Q12N64; by sequence model)
- Shewanella frigidimarina (strain NCIMB 400): mnmA, tRNA-specific 2-thiouridylase MnmA (Q081F9; by sequence model)
- Shewanella halifaxensis (strain HAW-EB4): mnmA, tRNA-specific 2-thiouridylase MnmA (B0TQ02; by sequence model)
- Shewanella loihica (strain ATCC BAA-1088 / PV-4): mnmA, tRNA-specific 2-thiouridylase MnmA (A3QD79; by sequence model)
- Shewanella oneidensis (strain ATCC 700550 / JCM 31522 / CIP 106686 / LMG 19005 / NCIMB 14063 / MR-1): mnmA, tRNA-specific 2-thiouridylase MnmA (Q8CX40; by sequence model)
- Shewanella pealeana (strain ATCC 700345 / ANG-SQ1): mnmA, tRNA-specific 2-thiouridylase MnmA (A8H5M1; by sequence model)
- Shewanella piezotolerans (strain WP3 / JCM 13877): mnmA, tRNA-specific 2-thiouridylase MnmA (B8CLH4; by sequence model)
- Shewanella putrefaciens (strain CN-32 / ATCC BAA-453): mnmA, tRNA-specific 2-thiouridylase MnmA (A4Y7M1; by sequence model)
- Shewanella sediminis (strain HAW-EB3): mnmA, tRNA-specific 2-thiouridylase MnmA (A8FUG9; by sequence model)
- Shewanella sp. (strain ANA-3): mnmA, tRNA-specific 2-thiouridylase MnmA (A0KW11; by sequence model)
- Shewanella sp. (strain MR-4): mnmA, tRNA-specific 2-thiouridylase MnmA (Q0HJT7; by sequence model)
- Shewanella sp. (strain MR-7): mnmA, tRNA-specific 2-thiouridylase MnmA (Q0HW33; by sequence model)
- Shewanella sp. (strain W3-18-1): mnmA, tRNA-specific 2-thiouridylase MnmA (A1RIW8; by sequence model)
- Shewanella woodyi (strain ATCC 51908 / MS32): mnmA, tRNA-specific 2-thiouridylase MnmA (B1KID0; by sequence model)
- Shigella boydii serotype 18 (strain CDC 3083-94 / BS512): mnmA, tRNA-specific 2-thiouridylase MnmA (B2TZ86; by sequence model)
- Shigella boydii serotype 4 (strain Sb227): mnmA, tRNA-specific 2-thiouridylase MnmA (Q31ZK9; by sequence model)
- Shigella dysenteriae serotype 1 (strain Sd197): mnmA, tRNA-specific 2-thiouridylase MnmA (Q32EZ1; by sequence model)
- Shigella flexneri: mnmA, tRNA-specific 2-thiouridylase MnmA (Q83LF7; by sequence model)
- Shigella flexneri serotype 5b (strain 8401): mnmA, tRNA-specific 2-thiouridylase MnmA (Q0T5N9; by sequence model)
- Shigella sonnei (strain Ss046): mnmA, tRNA-specific 2-thiouridylase MnmA (Q3Z2Y6; by sequence model)
- Shouchella clausii (strain KSM-K16) (Alkalihalobacillus clausii): mnmA, tRNA-specific 2-thiouridylase MnmA (Q5WHN4; by sequence model)
- Sinorhizobium fredii (strain NBRC 101917 / NGR234): mnmA, tRNA-specific 2-thiouridylase MnmA (C3MI00; by sequence model)
- Sinorhizobium medicae (strain WSM419) (Ensifer medicae): mnmA, tRNA-specific 2-thiouridylase MnmA (A6UCQ0; by sequence model)
- Sodalis glossinidius (strain morsitans): mnmA, tRNA-specific 2-thiouridylase MnmA (Q2NU15; by sequence model)
- Solibacter usitatus (strain Ellin6076): mnmA, tRNA-specific 2-thiouridylase MnmA (Q02BG1; by sequence model)
- Sorangium cellulosum (strain So ce56) (Polyangium cellulosum (strain So ce56)): mnmA, tRNA-specific 2-thiouridylase MnmA (A9EXM5; by sequence model)
- Sphingopyxis alaskensis (strain DSM 13593 / LMG 18877 / RB2256) (Sphingomonas alaskensis): mnmA, tRNA-specific 2-thiouridylase MnmA (Q1GRI1; by sequence model)
- Staphylococcus aureus (strain COL): mnmA, tRNA-specific 2-thiouridylase MnmA (Q5HFE1; by sequence model)
- Staphylococcus aureus (strain JH1): mnmA, tRNA-specific 2-thiouridylase MnmA (A6U290; by sequence model)
- Staphylococcus aureus (strain JH9): mnmA, tRNA-specific 2-thiouridylase MnmA (A5ITE6; by sequence model)
- Staphylococcus aureus (strain MRSA252): mnmA, tRNA-specific 2-thiouridylase MnmA (Q6GG82; by sequence model)
- Staphylococcus aureus (strain MSSA476): mnmA, tRNA-specific 2-thiouridylase MnmA (Q6G8U8; by sequence model)
- Staphylococcus aureus (strain MW2): mnmA, tRNA-specific 2-thiouridylase MnmA (Q8NW84; by sequence model)
- Staphylococcus aureus (strain Mu3 / ATCC 700698): mnmA, tRNA-specific 2-thiouridylase MnmA (A7X333; by sequence model)
- Staphylococcus aureus (strain Mu50 / ATCC 700699): mnmA, tRNA-specific 2-thiouridylase MnmA (Q931Q6; by sequence model)
- Staphylococcus aureus (strain N315): mnmA, tRNA-specific 2-thiouridylase MnmA (Q99TM8; by sequence model)
- Staphylococcus aureus (strain NCTC 8325 / PS 47): mnmA, tRNA-specific 2-thiouridylase MnmA (Q2FXV6; by sequence model)
- Staphylococcus aureus (strain Newman): mnmA, tRNA-specific 2-thiouridylase MnmA (A6QHG3; by sequence model)
- Staphylococcus aureus (strain USA300 / TCH1516): mnmA, tRNA-specific 2-thiouridylase MnmA (A8Z4F9; by sequence model)
- Staphylococcus aureus (strain USA300): mnmA, tRNA-specific 2-thiouridylase MnmA (Q2FGA5; by sequence model)
- Staphylococcus aureus (strain bovine RF122 / ET3-1): mnmA, tRNA-specific 2-thiouridylase MnmA (Q2YT57; by sequence model)
- Staphylococcus carnosus (strain TM300): mnmA, tRNA-specific 2-thiouridylase MnmA (B9DNH6; by sequence model)
- Staphylococcus epidermidis (strain ATCC 12228 / FDA PCI 1200): mnmA, tRNA-specific 2-thiouridylase MnmA (Q8CSA5; by sequence model)
- Staphylococcus epidermidis (strain ATCC 35984 / DSM 28319 / BCRC 17069 / CCUG 31568 / BM 3577 / RP62A): mnmA, tRNA-specific 2-thiouridylase MnmA (Q5HNS9; by sequence model)
- Staphylococcus haemolyticus (strain JCSC1435): mnmA, tRNA-specific 2-thiouridylase MnmA (Q4L6W8; by sequence model)
- Staphylococcus saprophyticus subsp. saprophyticus (strain ATCC 15305 / DSM 20229 / NCIMB 8711 / NCTC 7292 / S-41): mnmA, tRNA-specific 2-thiouridylase MnmA (Q49Y59; by sequence model)
- Stenotrophomonas maltophilia (strain K279a): mnmA, tRNA-specific 2-thiouridylase MnmA (B2FQX2; by sequence model)
- Stenotrophomonas maltophilia (strain R551-3): mnmA, tRNA-specific 2-thiouridylase MnmA (B4SIN4; by sequence model)
- Streptococcus agalactiae serotype III (strain NEM316): mnmA, tRNA-specific 2-thiouridylase MnmA (P66978; by sequence model)
- Streptococcus agalactiae serotype Ia (strain ATCC 27591 / A909 / CDC SS700): mnmA, tRNA-specific 2-thiouridylase MnmA (Q3JYG1; by sequence model)
- Streptococcus agalactiae serotype V (strain ATCC BAA-611 / 2603 V/R): mnmA, tRNA-specific 2-thiouridylase MnmA (P66979; by sequence model)
- Streptococcus equi subsp. equi (strain 4047): mnmA, tRNA-specific 2-thiouridylase MnmA (C0MB53; by sequence model)
- Streptococcus equi subsp. zooepidemicus (strain H70): mnmA, tRNA-specific 2-thiouridylase MnmA (C0MGQ2; by sequence model)
- Streptococcus equi subsp. zooepidemicus (strain MGCS10565): mnmA, tRNA-specific 2-thiouridylase MnmA (B4U0P1; by sequence model)
- Streptococcus gordonii (strain Challis / ATCC 35105 / BCRC 15272 / CH1 / DL1 / V288): mnmA, tRNA-specific 2-thiouridylase MnmA (A8AU84; by sequence model)
- Streptococcus mutans serotype c (strain ATCC 700610 / UA159): mnmA, tRNA-specific 2-thiouridylase MnmA (Q8DRS4; by sequence model)
- Streptococcus pneumoniae (strain 70585): mnmA, tRNA-specific 2-thiouridylase MnmA (C1CAE7; by sequence model)
- Streptococcus pneumoniae (strain ATCC 700669 / Spain 23F-1): mnmA, tRNA-specific 2-thiouridylase MnmA (B8ZK04; by sequence model)
- Streptococcus pneumoniae (strain ATCC BAA-255 / R6): mnmA, tRNA-specific 2-thiouridylase MnmA (Q8CWW0; by sequence model)
- Streptococcus pneumoniae (strain CGSP14): mnmA, tRNA-specific 2-thiouridylase MnmA (B2IRK2; by sequence model)
- Streptococcus pneumoniae (strain Hungary19A-6): mnmA, tRNA-specific 2-thiouridylase MnmA (B1I833; by sequence model)
- Streptococcus pneumoniae (strain JJA): mnmA, tRNA-specific 2-thiouridylase MnmA (C1CBU0; by sequence model)
- Streptococcus pneumoniae (strain P1031): mnmA, tRNA-specific 2-thiouridylase MnmA (C1CI29; by sequence model)
- Streptococcus pneumoniae (strain Taiwan19F-14): mnmA, tRNA-specific 2-thiouridylase MnmA (C1CP03; by sequence model)
- Streptococcus pneumoniae serotype 19F (strain G54): mnmA, tRNA-specific 2-thiouridylase MnmA (B5E605; by sequence model)
- Streptococcus pneumoniae serotype 2 (strain D39 / NCTC 7466): mnmA, tRNA-specific 2-thiouridylase MnmA (Q04MV1; by sequence model)
- Streptococcus pneumoniae serotype 4 (strain ATCC BAA-334 / TIGR4): mnmA, tRNA-specific 2-thiouridylase MnmA (Q97T38)
- Streptococcus pyogenes serotype M1: mnmA, tRNA-specific 2-thiouridylase MnmA (P58075; by sequence model)
- Streptococcus pyogenes serotype M12 (strain MGAS2096): mnmA, tRNA-specific 2-thiouridylase MnmA (Q1J988; by sequence model)
- Streptococcus pyogenes serotype M12 (strain MGAS9429): mnmA, tRNA-specific 2-thiouridylase MnmA (Q1JJD5; by sequence model)
- Streptococcus pyogenes serotype M18 (strain MGAS8232): mnmA, tRNA-specific 2-thiouridylase MnmA (Q8NZ00; by sequence model)
- Streptococcus pyogenes serotype M2 (strain MGAS10270): mnmA, tRNA-specific 2-thiouridylase MnmA (Q1JED4; by sequence model)
- Streptococcus pyogenes serotype M28 (strain MGAS6180): mnmA, tRNA-specific 2-thiouridylase MnmA (Q48QM8; by sequence model)
- Streptococcus pyogenes serotype M3 (strain ATCC BAA-595 / MGAS315): mnmA, tRNA-specific 2-thiouridylase MnmA (P0DC34; by sequence model)
- Streptococcus pyogenes serotype M3 (strain SSI-1): mnmA, tRNA-specific 2-thiouridylase MnmA (P0DC35; by sequence model)
- Streptococcus pyogenes serotype M4 (strain MGAS10750): mnmA, tRNA-specific 2-thiouridylase MnmA (Q1J455; by sequence model)
- Streptococcus pyogenes serotype M49 (strain NZ131): mnmA, tRNA-specific 2-thiouridylase MnmA (B5XJA6; by sequence model)
- Streptococcus pyogenes serotype M5 (strain Manfredo): mnmA, tRNA-specific 2-thiouridylase MnmA (A2RH05; by sequence model)
- Streptococcus pyogenes serotype M6 (strain ATCC BAA-946 / MGAS10394): mnmA, tRNA-specific 2-thiouridylase MnmA (Q5X9C1; by sequence model)
- Streptococcus sanguinis (strain SK36): mnmA, tRNA-specific 2-thiouridylase MnmA (A3CRB2; by sequence model)
- Streptococcus suis (strain 05ZYH33): mnmA, tRNA-specific 2-thiouridylase MnmA (A4VYE7; by sequence model)
- Streptococcus suis (strain 98HAH33): mnmA, tRNA-specific 2-thiouridylase MnmA (A4W4N7; by sequence model)
- Streptococcus thermophilus (strain ATCC BAA-250 / LMG 18311): mnmA, tRNA-specific 2-thiouridylase MnmA (Q5M249; by sequence model)
- Streptococcus thermophilus (strain ATCC BAA-491 / LMD-9): mnmA, tRNA-specific 2-thiouridylase MnmA (Q03I88; by sequence model)
- Streptococcus thermophilus (strain CNRZ 1066): mnmA, tRNA-specific 2-thiouridylase MnmA (Q5LXJ9; by sequence model)
- Streptococcus uberis (strain ATCC BAA-854 / 0140J): mnmA, tRNA-specific 2-thiouridylase MnmA (B9DWD3; by sequence model)
- Streptomyces avermitilis (strain ATCC 31267 / DSM 46492 / JCM 5070 / NBRC 14893 / NCIMB 12804 / NRRL 8165 / MA-4680): mnmA, tRNA-specific 2-thiouridylase MnmA (Q82JK2; by sequence model)
- Streptomyces coelicolor (strain ATCC BAA-471 / A3(2) / M145): mnmA, tRNA-specific 2-thiouridylase MnmA (O86583; by sequence model)
- Streptomyces griseus subsp. griseus (strain JCM 4626 / CBS 651.72 / NBRC 13350 / KCC S-0626 / ISP 5235): mnmA, tRNA-specific 2-thiouridylase MnmA (B1VZW7; by sequence model)
- Stutzerimonas stutzeri (strain A1501) (Pseudomonas stutzeri): mnmA, tRNA-specific 2-thiouridylase MnmA (A4VLW2; by sequence model)
- Sulfurimonas denitrificans (strain ATCC 33889 / DSM 1251) (Thiomicrospira denitrificans (strain ATCC 33889 / DSM 1251)): mnmA, tRNA-specific 2-thiouridylase MnmA (Q30SP2; by sequence model)
- Sulfurovum sp. (strain NBC37-1): mnmA, tRNA-specific 2-thiouridylase MnmA (A6Q941; by sequence model)
- Symbiobacterium thermophilum (strain DSM 24528 / JCM 14929 / IAM 14863 / T): mnmA, tRNA-specific 2-thiouridylase MnmA (Q67LS2; by sequence model)
- Synechococcus elongatus (strain ATCC 33912 / PCC 7942 / FACHB-805) (Anacystis nidulans R2): mnmA, tRNA-specific 2-thiouridylase MnmA (Q31N30; by sequence model)
- Synechococcus sp. (strain ATCC 27144 / PCC 6301 / SAUG 1402/1) (Anacystis nidulans): mnmA, tRNA-specific 2-thiouridylase MnmA (Q5MZ36; by sequence model)
- Synechococcus sp. (strain CC9311): mnmA, tRNA-specific 2-thiouridylase MnmA (Q0IC49; by sequence model)
- Synechococcus sp. (strain CC9605): mnmA, tRNA-specific 2-thiouridylase MnmA (Q3AL87; by sequence model)
- Synechococcus sp. (strain CC9902): mnmA, tRNA-specific 2-thiouridylase MnmA (Q3AV73; by sequence model)
- Synechococcus sp. (strain JA-2-3B'a(2-13)) (Cyanobacteria bacterium Yellowstone B-Prime): mnmA, tRNA-specific 2-thiouridylase MnmA (Q2JM78; by sequence model)
- Synechococcus sp. (strain JA-3-3Ab) (Cyanobacteria bacterium Yellowstone A-Prime): mnmA, tRNA-specific 2-thiouridylase MnmA (Q2JY34; by sequence model)
- Synechococcus sp. (strain RCC307): mnmA, tRNA-specific 2-thiouridylase MnmA (A5GUP6; by sequence model)
- Synechococcus sp. (strain WH7803): mnmA, tRNA-specific 2-thiouridylase MnmA (A5GMJ9; by sequence model)
- Synechocystis sp. (strain ATCC 27184 / PCC 6803 / Kazusa): mnmA, tRNA-specific 2-thiouridylase MnmA (P73755; by sequence model)
- Syntrophobacter fumaroxidans (strain DSM 10017 / MPOB): mnmA, tRNA-specific 2-thiouridylase MnmA (A0LEL7; by sequence model)
- Syntrophomonas wolfei subsp. wolfei (strain DSM 2245B / Goettingen): mnmA, tRNA-specific 2-thiouridylase MnmA (Q0AZQ5; by sequence model)
- Syntrophotalea carbinolica (strain DSM 2380 / NBRC 103641 / GraBd1) (Pelobacter carbinolicus): mnmA, tRNA-specific 2-thiouridylase MnmA (Q3A3F8; by sequence model)
- Syntrophus aciditrophicus (strain SB): mnmA2, tRNA-specific 2-thiouridylase MnmA 2 (Q2LVR6; by sequence model); mnmA1, tRNA-specific 2-thiouridylase MnmA 1 (Q2LWA6; by sequence model)
- Thermoanaerobacter pseudethanolicus (strain ATCC 33223 / 39E) (Clostridium thermohydrosulfuricum): mnmA2, tRNA-specific 2-thiouridylase MnmA 2 (B0K991; by sequence model); mnmA1, tRNA-specific 2-thiouridylase MnmA 1 (B0KC14; by sequence model)
- Thermoanaerobacter sp. (strain X514): mnmA2, tRNA-specific 2-thiouridylase MnmA 2 (B0K0P8; by sequence model); mnmA1, tRNA-specific 2-thiouridylase MnmA 1 (B0K584; by sequence model)
- Thermobifida fusca (strain YX): mnmA, tRNA-specific 2-thiouridylase MnmA (Q47SD2; by sequence model)
- Thermosipho melanesiensis (strain DSM 12029 / CIP 104789 / BI429): mnmA, tRNA-specific 2-thiouridylase MnmA (A6LNA3)
- Thermosynechococcus vestitus (strain NIES-2133 / IAM M-273 / BP-1): mnmA, tRNA-specific 2-thiouridylase MnmA (Q8CWM0; by sequence model)
- Thermotoga maritima (strain ATCC 43589 / DSM 3109 / JCM 10099 / NBRC 100826 / MSB8): mnmA, tRNA-specific 2-thiouridylase MnmA (Q9WYZ0; by sequence model)
- Thermotoga neapolitana (strain ATCC 49049 / DSM 4359 / NBRC 107923 / NS-E): mnmA, tRNA-specific 2-thiouridylase MnmA (B9KBD1; by sequence model)
- Thermotoga petrophila (strain ATCC BAA-488 / DSM 13995 / JCM 10881 / RKU-1): mnmA, tRNA-specific 2-thiouridylase MnmA (A5IJQ4; by sequence model)
- Thermotoga sp. (strain RQ2): mnmA, tRNA-specific 2-thiouridylase MnmA (B1L8X5; by sequence model)
- Thermus thermophilus (strain ATCC 27634 / DSM 579 / HB8): mnmA, tRNA-specific 2-thiouridylase MnmA (Q5SLN5; by sequence model)
- Thermus thermophilus (strain ATCC BAA-163 / DSM 7039 / HB27): mnmA, tRNA-specific 2-thiouridylase MnmA (Q72GX1; by sequence model)
- Thiobacillus denitrificans (strain ATCC 25259 / T1): mnmA, tRNA-specific 2-thiouridylase MnmA (Q3SKH7; by sequence model)
- Tolumonas auensis (strain DSM 9187 / NBRC 110442 / TA 4): mnmA, tRNA-specific 2-thiouridylase MnmA (C4L952; by sequence model)
- Treponema denticola (strain ATCC 35405 / DSM 14222 / CIP 103919 / JCM 8153 / KCTC 15104): mnmA, tRNA-specific 2-thiouridylase MnmA (Q73PV6; by sequence model)
- Trichlorobacter lovleyi (strain ATCC BAA-1151 / DSM 17278 / SZ) (Geobacter lovleyi): mnmA, tRNA-specific 2-thiouridylase MnmA (B3E966; by sequence model)
- Trichodesmium erythraeum (strain IMS101): mnmA, tRNA-specific 2-thiouridylase MnmA (Q118B7; by sequence model)
- Trichormus variabilis (strain ATCC 29413 / PCC 7937) (Anabaena variabilis): mnmA, tRNA-specific 2-thiouridylase MnmA (Q3M5R7; by sequence model)
- Tropheryma whipplei (strain TW08/27) (Whipple's bacillus): mnmA, tRNA-specific 2-thiouridylase MnmA (Q83HX5; by sequence model)
- Tropheryma whipplei (strain Twist) (Whipple's bacillus): mnmA, tRNA-specific 2-thiouridylase MnmA (Q820Y1; by sequence model)
- Ureaplasma parvum serovar 3 (strain ATCC 27815 / 27 / NCTC 11736): mnmA, tRNA-specific 2-thiouridylase MnmA (B1AJ41; by sequence model)
- Ureaplasma parvum serovar 3 (strain ATCC 700970): mnmA, tRNA-specific 2-thiouridylase MnmA (Q9PQ88; by sequence model)
- Ureaplasma urealyticum serovar 10 (strain ATCC 33699 / Western): mnmA, tRNA-specific 2-thiouridylase MnmA (B5ZBP8; by sequence model)
- Verminephrobacter eiseniae (strain EF01-2): mnmA, tRNA-specific 2-thiouridylase MnmA (A1WEN1; by sequence model)
- Vesicomyosocius okutanii subsp. Calyptogena okutanii (strain HA): mnmA, tRNA-specific 2-thiouridylase MnmA (A5CW80; by sequence model)
- Vibrio campbellii (strain ATCC BAA-1116): mnmA, tRNA-specific 2-thiouridylase MnmA (A7MSW1; by sequence model)
- Vibrio cholerae serotype O1 (strain ATCC 39315 / El Tor Inaba N16961): mnmA, tRNA-specific 2-thiouridylase MnmA (Q9KSX8; by sequence model)
- Vibrio cholerae serotype O1 (strain ATCC 39541 / Classical Ogawa 395 / O395): mnmA, tRNA-specific 2-thiouridylase MnmA (A5F2F2; by sequence model)
- Vibrio parahaemolyticus serotype O3:K6 (strain RIMD 2210633): mnmA, tRNA-specific 2-thiouridylase MnmA (Q87QL9; by sequence model)
- Vibrio vulnificus (strain CMCP6): mnmA, tRNA-specific 2-thiouridylase MnmA (Q8CWJ6; by sequence model)
- Vibrio vulnificus (strain YJ016): mnmA, tRNA-specific 2-thiouridylase MnmA (Q7MLT4; by sequence model)
- Wigglesworthia glossinidia brevipalpis: mnmA, tRNA-specific 2-thiouridylase MnmA (Q8D397; by sequence model)
- Wolbachia pipientis subsp. Culex pipiens (strain wPip): mnmA, tRNA-specific 2-thiouridylase MnmA (B3CLZ0; by sequence model)
- Wolbachia pipientis wMel: mnmA, tRNA-specific 2-thiouridylase MnmA (Q73FR5; by sequence model)
- Wolbachia sp. subsp. Brugia malayi (strain TRS): mnmA, tRNA-specific 2-thiouridylase MnmA (Q5GTC8; by sequence model)
- Wolbachia sp. subsp. Drosophila simulans (strain wRi): mnmA, tRNA-specific 2-thiouridylase MnmA (C0R4S5; by sequence model)
- Wolinella succinogenes (strain ATCC 29543 / DSM 1740 / CCUG 13145 / JCM 31913 / LMG 7466 / NCTC 11488 / FDC 602W) (Vibrio succinogenes): mnmA, tRNA-specific 2-thiouridylase MnmA (Q7M8I9; by sequence model)
- Xanthobacter versatilis: mnmA, tRNA-specific 2-thiouridylase MnmA (A7ICB9; by sequence model)
- Xanthomonas campestris pv. campestris (strain 8004): mnmA, tRNA-specific 2-thiouridylase MnmA (Q4UUJ7; by sequence model)
- Xanthomonas campestris pv. campestris (strain ATCC 33913 / DSM 3586 / NCPPB 528 / LMG 568 / P 25): mnmA, tRNA-specific 2-thiouridylase MnmA (Q8P9A1; by sequence model)
- Xanthomonas campestris pv. campestris (strain B100): mnmA, tRNA-specific 2-thiouridylase MnmA (B0RT32; by sequence model)
- Xanthomonas citri pv. citri (strain 306): mnmA, tRNA-specific 2-thiouridylase MnmA (Q8PL08; by sequence model)
- Xanthomonas euvesicatoria pv. vesicatoria (strain 85-10) (Xanthomonas campestris pv. vesicatoria): mnmA, tRNA-specific 2-thiouridylase MnmA (Q3BTY6; by sequence model)
- Xanthomonas oryzae pv. oryzae (strain KACC10331 / KXO85): mnmA, tRNA-specific 2-thiouridylase MnmA (Q5GZR1; by sequence model)
- Xanthomonas oryzae pv. oryzae (strain MAFF 311018): mnmA, tRNA-specific 2-thiouridylase MnmA (Q2P2Q7; by sequence model)
- Xanthomonas oryzae pv. oryzae (strain PXO99A): mnmA1, tRNA-specific 2-thiouridylase MnmA (B2SMD7; by sequence model)
- Xylella fastidiosa (strain 9a5c): mnmA, tRNA-specific 2-thiouridylase MnmA (Q9PDD9; by sequence model)
- Xylella fastidiosa (strain M12): mnmA, tRNA-specific 2-thiouridylase MnmA (B0U6Q7; by sequence model)
- Xylella fastidiosa (strain M23): mnmA, tRNA-specific 2-thiouridylase MnmA (B2I9X8; by sequence model)
- Xylella fastidiosa (strain Temecula1 / ATCC 700964): mnmA, tRNA-specific 2-thiouridylase MnmA (Q87DM0; by sequence model)
- Yersinia enterocolitica serotype O:8 / biotype 1B (strain NCTC 13174 / 8081): mnmA, tRNA-specific 2-thiouridylase MnmA (A1JLK6; by sequence model)
- Yersinia pestis: mnmA, tRNA-specific 2-thiouridylase MnmA (Q8ZFQ5; by sequence model)
- Yersinia pestis (strain Pestoides F): mnmA, tRNA-specific 2-thiouridylase MnmA (A4TLN3; by sequence model)
- Yersinia pestis bv. Antiqua (strain Angola): mnmA, tRNA-specific 2-thiouridylase MnmA (A9R0L5; by sequence model)
- Yersinia pestis bv. Antiqua (strain Antiqua): mnmA, tRNA-specific 2-thiouridylase MnmA (Q1C6S0; by sequence model)
- Yersinia pestis bv. Antiqua (strain Nepal516): mnmA, tRNA-specific 2-thiouridylase MnmA (Q1CI58; by sequence model)
- Yersinia pseudotuberculosis serotype I (strain IP32953): mnmA, tRNA-specific 2-thiouridylase MnmA (Q669Q4; by sequence model)
- Yersinia pseudotuberculosis serotype IB (strain PB1/+): mnmA, tRNA-specific 2-thiouridylase MnmA (B2K711; by sequence model)
- Yersinia pseudotuberculosis serotype O:1b (strain IP 31758): mnmA, tRNA-specific 2-thiouridylase MnmA (A7FH61; by sequence model)
- Yersinia pseudotuberculosis serotype O:3 (strain YPIII): mnmA, tRNA-specific 2-thiouridylase MnmA (B1JI67; by sequence model)
- Zymomonas mobilis subsp. mobilis (strain ATCC 31821 / ZM4 / CP4): mnmA, tRNA-specific 2-thiouridylase MnmA (Q5NPG7; by sequence model)

Literature: PMID:12549933, PMID:16387657
